SMC2 (Homo sapiens): relations recorded in Comparative Toxicogenomics Database
Pathway Commons computed the links between genes from records about chemicals. Many just mean that two genes share a chemical or a treatment in the cited papers.

SMC2 has its state changed by OGA.
SMC2 is affected by (-)-epigallocatechin 3-gallate [PMID 22079256]; 17beta-estradiol [PMID 16474171, 19167446, 36581016]; 2,3,7,8-tetrachlorodibenzodioxine [PMID 21802500, 32109520, 33387578]; Dasatinib [PMID 20579391]; Enterolactone [PMID 19167446]; N(alpha)-methyl-L-tryptophan [PMID 31054353]; N-Nitrosopyrrolidine [PMID 32234424]; Resveratrol [PMID 19167446, 23557933]; aflatoxin B1 [PMID 20106945]; aflatoxin M1 [PMID 30928695]; all-trans-retinoic acid [PMID 33167477]; aristolochic acid A [PMID 33212167]; azathioprine [PMID 22623647]; benzo[a]pyrene [PMID 21802500, 27901495, 32234424]; benzo[a]pyrene diol epoxide I [PMID 20382639]; bisphenol A [PMID 16474171, 32145629]; calcitriol [PMID 21592394]; chromium(6+) [PMID 27793765]; cisplatin [PMID 27392435]; clozapine [PMID 34122009]; cobalt dichloride [PMID 19376846]; coumestrol [PMID 19167446]; cyclosporin A [PMID 20106945, 21632981, 25562108]; dicrotophos [PMID 28302478]; doxorubicin [PMID 29803840].
SMC2 is affected by enzyme inhibitor [PMID 23301498]; genistein [PMID 16474171]; ivermectin [PMID 32959892]; methyl methanesulfonate [PMID 23649840]; nickel atom [PMID 25583101]; paracetamol [PMID 22230336, 29067470, 33387578]; perfluorooctane-1-sulfonic acid [PMID 27153767]; perfluorooctanoic acid [PMID 26879310]; piroxicam [PMID 21858171]; polychlorobiphenyl [PMID 16474171]; potassium chromate [PMID 22079256]; progesterone [PMID 18070364]; propanal [PMID 26079696]; quercetin [PMID 21632981]; ribonucleotide; sunitinib [PMID 31533062]; testosterone [PMID 21592394]; testosterone enanthate [PMID 17440010]; troglitazone [PMID 19140230]; valproic acid [PMID 23179753, 25979313, 27188386, 29154799].